Organism: Homo sapiens

Ligands in cell-cell communication lists:
1. ADAM10 (Disintegrin and metalloproteinase domain-containing protein 10): listed by CellTalkDB, LIANA consensus; PMID 19587294
2. APP (Amyloid-beta precursor protein): listed by CellTalkDB, LIANA consensus; PMID 28066176

Receptor: TSPAN12
Protein name: Tetraspanin-12